Caption: Representation of the biochemical pathway affected by permethrin exposure
Paper: A Serotoninomic Framework for Reproductive and Integrative Toxicology: Molecular, Neurochemical, and Behavioural Perspectives on Permethrin Exposure. Francisco Jiménez-Trejo, et al. Toxics. 2026 May;14(5). PMC13211649, F1
Pathway figure: Serotoninomic Framework for Reproductive and Integrative Toxicology: Molecular, Neurochemical, and Behavioural Perspectives on Permethrin Exposure
